Relations of Homo sapiens ELF1 in Comparative Toxicogenomics Database, through Pathway Commons
Gene-to-gene relations here were derived automatically, often by joining two papers through a shared chemical. They need not mean that one gene acts on the other.

ELF1 has its expression controlled by NOG [PMID 27188386].
ELF1 has its state changed by AQP7 [PMID 11972053, 32406909]; AQP9 [PMID 11972053, 19341753, 32406909]; AS3MT [PMID 28537708, 32406909]; CTSL [PMID 23968587, 32406909]; GSTO1 [PMID 16930657, 32406909]; PNP [PMID 12928150, 19248796, 32406909]; SLCO1B1 [PMID 16479312, 32406909].
ELF1 is affected by (-)-epigallocatechin 3-gallate [PMID 22079256]; 17beta-estradiol [PMID 14699072, 31614463]; 2,3,7,8-tetrachlorodibenzodioxine [PMID 20106945, 24058054, 32109520, 34747641]; Arsenic Trioxide [PMID 26046465]; CGP 52608 [PMID 28238834]; FR900359 [PMID 37730182]; Manganese [PMID 17175027]; N(alpha)-methyl-L-tryptophan [PMID 31054353]; N-nitrosodiethylamine [PMID 21527772]; Vitamin E [PMID 19244175]; aflatoxin B1 [PMID 27153756]; all-trans-retinoic acid [PMID 16054129, 16604517, 33167477]; aristolochic acid A [PMID 33212167]; arsenite(3-) [PMID 32406909]; benzo[a]pyrene [PMID 27901495]; bis(2-ethylhexyl) phthalate [PMID 31163220]; cadmium atom [PMID 23369406]; cadmium dichloride [PMID 26472689]; caffeine [PMID 35688186]; calcitriol [PMID 21592394]; cisplatin [PMID 27392435]; clothianidin [PMID 31626844]; coumarin [PMID 35688186]; crocidolite asbestos [PMID 18687144]; cyclosporin A [PMID 25562108].
ELF1 is affected by diethylstilbestrol [PMID 36621641]; dorsomorphin [PMID 27188386]; geraniol [PMID 27683099]; hydrogen peroxide [PMID 18951874]; ivermectin [PMID 32959892]; manganese(II) chloride [PMID 17175027]; methotrexate [PMID 17400583]; methylmercury chloride [PMID 23458150, 28001369]; niclosamide [PMID 36318118]; panobinostat [PMID 26272509, 27188386]; paracetamol [PMID 22230336]; phenylmercury acetate [PMID 26272509, 27188386]; potassium chromate [PMID 22079256]; sodium arsenite [PMID 30528433]; temozolomide [PMID 31758290]; tert-butyl hydroperoxide [PMID 15336504]; testosterone [PMID 21592394]; testosterone enanthate [PMID 17440010]; thapsigargin [PMID 29453283]; torcetrapib [PMID 23228038]; trichostatin A [PMID 24935251, 26272509, 27188386]; valproic acid [PMID 23179753, 24935251, 26272509, 27188386].
ELF1 is in a complex with G3BP1; RORA.